Pathway: L-arginine degradation via ADI pathway
Organism: Staphylococcus aureus (strain N315)

Class: Amino-acid degradation

Sub-pathway: carbamoyl phosphate from L-arginine
Step 1 of 2: Arginine deiminase, gene arcA (SA2428), UniProt P63554, EC 3.5.3.6
  L-arginine + H2O = L-citrulline + NH4(+) [RHEA:19597]
  Location: Cytoplasm
  Evidence for the pathway: by sequence model
Step 2 of 2: Ornithine carbamoyltransferase, catabolic, gene arcB (SA2427), UniProt P65602, EC 2.1.3.3
  carbamoyl phosphate + L-ornithine = L-citrulline + phosphate + H(+) [RHEA:19513]
  Location: Cytoplasm
